lipopolysaccharide core heptose(I) kinase
Rhea reaction RHEA:74087

Enzyme classification: EC 2.7.1.235, lipopolysaccharide core heptose(I) kinase
Equation: an L-alpha-D-Hep-(1->3)-L-alpha-D-Hep-(1->5)-[alpha-Kdo-(2->4)]-alpha-Kdo-(2->6)-lipid A + ATP = an L-alpha-D-Hep-(1->3)-4-O-phospho-L-alpha-D-Hep-(1->5)-[alpha-Kdo-(2->4)]-alpha-Kdo-(2->6)-lipid A + ADP + H(+)
Left side:
- an L-alpha-D-Hep-(1->3)-L-alpha-D-Hep-(1->5)-[alpha-Kdo-(2->4)]-alpha-Kdo-(2->6)-lipid A [an L-α-D-Hep-(1→3)-L-α-D-Hep-(1→5)-[α-Kdo-(2→4)]-α-Kdo-(2→6)-lipid A(6−)]: CHEBI:193069; formula C56H78N2O51P2R6, charge -6; SMILES *C(=O)O[C@H](*)CC(=O)N[C@H]1[C@H](OC[C@H]2O[C@H](OP(=O)([O-])[O-])[C@H](NC(=O)C[C@@H](*)O)[C@@H](OC(=O)C[C@@H](*)O)[C@@H]2O)O[C@H](CO[C@]2(C(=O)[O-])C[C@@H](O[C@]3(C(=O)[O-])C[C@@H](O)[C@@H](O)[C@@H]([C@H](O)CO)O3)[C@@H](O[C@H]3O[C@H]([C@@H](O)CO)[C@@H](O)[C@H](O[C@H]4O[C@H]([C@@H](O)CO)[C@@H](O)[C@H](O)[C@@H]4O)[C@@H]3O)[C@@H]([C@H](O)CO)O2)[C@@H](OP(=O)([O-])[O-])[C@@H]1OC(=O)C[C@@H](*)OC(*)=O
- ATP [ATP(4−)]: CHEBI:30616; formula C10H12N5O13P3, charge -4; SMILES Nc1ncnc2c1ncn2[C@@H]1O[C@H](COP(=O)([O-])OP(=O)([O-])OP(=O)([O-])[O-])[C@@H](O)[C@H]1O
Right side:
- an L-alpha-D-Hep-(1->3)-4-O-phospho-L-alpha-D-Hep-(1->5)-[alpha-Kdo-(2->4)]-alpha-Kdo-(2->6)-lipid A [an L-α-D-Hep-(1→3)-4-O-phospho-L-α-D-Hep-(1→5)-[α-Kdo-(2→4)]-α-Kdo-(2→6)-lipid A(8−)]: CHEBI:193070; formula C56H77N2O54P3R6, charge -8; SMILES *C(=O)O[C@H](*)CC(=O)N[C@H]1[C@H](OC[C@H]2O[C@H](OP(=O)([O-])[O-])[C@H](NC(=O)C[C@@H](*)O)[C@@H](OC(=O)C[C@@H](*)O)[C@@H]2O)O[C@H](CO[C@]2(C(=O)[O-])C[C@@H](O[C@]3(C(=O)[O-])C[C@@H](O)[C@@H](O)[C@@H]([C@H](O)CO)O3)[C@@H](O[C@H]3O[C@H]([C@@H](O)CO)[C@@H](OP(=O)([O-])[O-])[C@H](O[C@H]4O[C@H]([C@@H](O)CO)[C@@H](O)[C@H](O)[C@@H]4O)[C@@H]3O)[C@@H]([C@H](O)CO)O2)[C@@H](OP(=O)([O-])[O-])[C@@H]1OC(=O)C[C@@H](*)OC(*)=O
- ADP [ADP(3−)]: CHEBI:456216; formula C10H12N5O10P2, charge -3; SMILES Nc1ncnc2c1ncn2[C@@H]1O[C@H](COP(=O)([O-])OP(=O)([O-])[O-])[C@@H](O)[C@H]1O
- H(+) [hydron]: CHEBI:15378; formula H, charge 1; SMILES [H+]
Reaction SMILES (left to right): *C(=O)O[C@H](*)CC(=O)N[C@H]1[C@H](OC[C@H]2O[C@H](OP(=O)([O-])[O-])[C@H](NC(=O)C[C@@H](*)O)[C@@H](OC(=O)C[C@@H](*)O)[C@@H]2O)O[C@H](CO[C@]2(C(=O)[O-])C[C@@H](O[C@]3(C(=O)[O-])C[C@@H](O)[C@@H](O)[C@@]([H])([C@H](O)CO)O3)[C@@H](O[C@H]3O[C@]([H])([C@@H](O)CO)[C@@H](O)[C@H](O[C@H]4O[C@]([H])([C@@H](O)CO)[C@@H](O)[C@H](O)[C@@H]4O)[C@@H]3O)[C@@]([H])([C@H](O)CO)O2)[C@@H](OP(=O)([O-])[O-])[C@@H]1OC(=O)C[C@@H](*)OC(*)=O.NC1=NC=NC2=C1N=CN2[C@@H]1O[C@H](COP(=O)([O-])OP(=O)([O-])OP(=O)([O-])[O-])[C@@H](O)[C@H]1O>>*C(=O)O[C@H](*)CC(=O)N[C@H]1[C@H](OC[C@H]2O[C@H](OP(=O)([O-])[O-])[C@H](NC(=O)C[C@@H](*)O)[C@@H](OC(=O)C[C@@H](*)O)[C@@H]2O)O[C@H](CO[C@]2(C(=O)[O-])C[C@@H](O[C@]3(C(=O)[O-])C[C@@H](O)[C@@H](O)[C@@]([H])([C@H](O)CO)O3)[C@@H](O[C@H]3O[C@]([H])([C@@H](O)CO)[C@@H](OP(=O)([O-])[O-])[C@H](O[C@H]4O[C@]([H])([C@@H](O)CO)[C@@H](O)[C@H](O)[C@@H]4O)[C@@H]3O)[C@@]([H])([C@H](O)CO)O2)[C@@H](OP(=O)([O-])[O-])[C@@H]1OC(=O)C[C@@H](*)OC(*)=O.NC1=NC=NC2=C1N=CN2[C@@H]1O[C@H](COP(=O)([O-])OP(=O)([O-])[O-])[C@@H](O)[C@H]1O.[H+]
Status: approved, chemically balanced.
Cross-references: MetaCyc RXN-22478; KEGG R12951
General form of 1 reaction(s):
- L-alpha-D-Hep-(1->3)-L-alpha-D-Hep-(1->5)-[alpha-Kdo-(2->4)]-alpha-Kdo-(2->6)-lipid A (E. coli) + ATP = L-alpha-D-Hep-(1->3)-4-O-phospho-L-alpha-D-Hep-(1->5)-[alpha-Kdo-(2->4)]-alpha-Kdo-(2->6)-lipid A (E. coli) + ADP + H(+) (RHEA:74091)

Enzymes curated in Swiss-Prot (4 proteins, 4 organisms):
- Escherichia coli: waaP, Lipopolysaccharide core heptose(I) kinase WaaP (Q9R9D6; experimental; PMID:11069912, PMID:9756860)
- Pseudomonas aeruginosa (strain ATCC 15692 / DSM 22644 / CIP 104116 / JCM 14847 / LMG 12228 / 1C / PRS 101 / PAO1): waaP, Lipopolysaccharide core heptose(I) kinase WaaP (Q9HUF7; experimental; PMID:11741974)
- Escherichia coli (strain K12): waaP, Lipopolysaccharide core heptose(I) kinase WaaP (P25741; by similarity)
- Salmonella typhimurium (strain LT2 / SGSC1412 / ATCC 700720): waaP, Lipopolysaccharide core heptose(I) kinase WaaP (Q06995; by similarity)

Literature: PMID:11069912, PMID:11741974, PMID:30237436
